Olah mouse PMID:39137778
GO-CAM causal activity model. Organism: Mus musculus.
Gene products: Olah

Activities in causal order:
1. activity of Olah [PMID 39137778]
   is causally upstream of or within step 2 (response to virus) [PMID 39137778]
2. response to virus
   occurs in: lung [PMID 39137778]
3. activity of Olah [PMID 39137778]
   is causally upstream of or within cellular extravasation [PMID 39137778]
4. activity of Olah [PMID 39137778]
   is causally upstream of or within step 5 (immune response) [PMID 39137778]
5. immune response
   happens during: response to virus [PMID 39137778]
   occurs in: macrophage [PMID 39137778]
6. activity of Olah [PMID 39137778]
   is causally upstream of or within step 7 (lipid metabolic process) [PMID 39137778]
7. lipid metabolic process
   happens during: response to virus [PMID 39137778]
   occurs in: macrophage [PMID 39137778]
8. activity of Olah [PMID 39137778]
   is causally upstream of or within step 9 (viral genome replication) [PMID 39137778]
9. viral genome replication
   happens during: response to virus [PMID 39137778]
   occurs in: macrophage [PMID 39137778]
10. activity of Olah [PMID 39137778]
   is causally upstream of or within lipid biosynthetic process [PMID 39137778]
11. activity of Olah [PMID 39137778]
   is causally upstream of or within lipid droplet formation [PMID 39137778]